L-histidine biosynthesis in Rhodococcus jostii (strain RHA1)

Class: Amino-acid biosynthesis

Sub-pathway: L-histidine from 5-phospho-alpha-D-ribose 1-diphosphate
Step 1 of 9: ATP phosphoribosyltransferase, gene hisG (RHA1_ro00854), UniProt Q0SIE9, EC 2.4.2.17
  1-(5-phospho-beta-D-ribosyl)-ATP + diphosphate = 5-phospho-alpha-D-ribose 1-diphosphate + ATP [RHEA:18473]
  Cofactors: Mg(2+)
  Regulation: Feedback inhibited by histidine.
  Location: Cytoplasm
  Function: Catalyzes the condensation of ATP and 5-phosphoribose 1-diphosphate to form N'-(5'-phosphoribosyl)-ATP (PR-ATP). Has a crucial role in the pathway because the rate of histidine biosynthesis seems to be controlled primarily by regulation of HisG enzymatic activity.
  Evidence for the pathway: by sequence model
Step 2 of 9: Phosphoribosyl-ATP pyrophosphatase, gene hisE (RHA1_ro00855), UniProt Q0SIE8, EC 3.6.1.31
  1-(5-phospho-beta-D-ribosyl)-ATP + H2O = 1-(5-phospho-beta-D-ribosyl)-5'-AMP + diphosphate + H(+) [RHEA:22828]
  Location: Cytoplasm
  Evidence for the pathway: by sequence model
Step 3 of 9: Phosphoribosyl-AMP cyclohydrolase, gene hisI (RHA1_ro01021), UniProt Q0SHY8, EC 3.5.4.19
  1-(5-phospho-beta-D-ribosyl)-5'-AMP + H2O = 1-(5-phospho-beta-D-ribosyl)-5-[(5-phospho-beta-D-ribosylamino)methylideneamino]imidazole-4-carboxamide [RHEA:20049]
  Cofactors: Mg(2+), Zn(2+)
  Location: Cytoplasm
  Evidence for the pathway: by sequence model
Step 4 of 9: 1-(5-phosphoribosyl)-5-[(5-phosphoribosylamino)methylideneamino] imidazole-4-carboxamide isomerase, gene hisA (RHA1_ro01024), UniProt Q0SHY5, EC 5.3.1.16
  1-(5-phospho-beta-D-ribosyl)-5-[(5-phospho-beta-D-ribosylamino)methylideneamino]imidazole-4-carboxamide = 5-[(5-phospho-1-deoxy-D-ribulos-1-ylimino)methylamino]-1-(5-phospho-beta-D-ribosyl)imidazole-4-carboxamide [RHEA:15469]
  Location: Cytoplasm
  Evidence for the pathway: by sequence model
Step 5 of 9: Imidazole glycerol phosphate synthase subunit HisF, gene hisF (RHA1_ro01022), UniProt Q0SHY7, EC 4.3.2.10
  5-[(5-phospho-1-deoxy-D-ribulos-1-ylimino)methylamino]-1-(5-phospho-beta-D-ribosyl)imidazole-4-carboxamide + L-glutamine = D-erythro-1-(imidazol-4-yl)glycerol 3-phosphate + 5-amino-1-(5-phospho-beta-D-ribosyl)imidazole-4-carboxamide + L-glutamate + H(+) [RHEA:24793]
  Location: Cytoplasm
  Evidence for the pathway: by sequence model
Step 6 of 9: Imidazoleglycerol-phosphate dehydratase, gene hisB (RHA1_ro01029), UniProt Q0SHY0, EC 4.2.1.19
  D-erythro-1-(imidazol-4-yl)glycerol 3-phosphate = 3-(imidazol-4-yl)-2-oxopropyl phosphate + H2O [RHEA:11040]
  Location: Cytoplasm
  Evidence for the pathway: by sequence model
Step 7 of 9: Histidinol-phosphate aminotransferase, gene hisC (RHA1_ro01030), UniProt Q0SHX9, EC 2.6.1.9
  L-histidinol phosphate + 2-oxoglutarate = 3-(imidazol-4-yl)-2-oxopropyl phosphate + L-glutamate [RHEA:23744]
  Cofactors: pyridoxal 5'-phosphate
  Evidence for the pathway: by sequence model
